RHEA:38619: nicotinate D-ribonucleotide:phenol phospho-D-ribosyltransferase

Enzyme classification: EC 2.4.2.55, nicotinate D-ribonucleotide:phenol phospho-D-ribosyltransferase
Equation: nicotinate beta-D-ribonucleotide + phenol = phenyl 5-phospho-alpha-D-ribofuranoside + nicotinate + H(+)
Left side:
- nicotinate beta-D-ribonucleotide [nicotinate D-ribonucleotide(2−)]: CHEBI:57502; formula C11H12NO9P, charge -2; SMILES O=C([O-])c1ccc[n+]([C@@H]2O[C@H](COP(=O)([O-])[O-])[C@@H](O)[C@H]2O)c1
- phenol: CHEBI:15882; formula C6H6O, charge 0; SMILES Oc1ccccc1
Right side:
- phenyl 5-phospho-alpha-D-ribofuranoside [phenyl 5-phosphonato-α-D-ribofuranoside(2−)]: CHEBI:75992; formula C11H13O8P, charge -2; SMILES O=P([O-])([O-])OC[C@H]1O[C@H](Oc2ccccc2)[C@H](O)[C@@H]1O
- nicotinate: CHEBI:32544; formula C6H4NO2, charge -1; SMILES O=C([O-])c1cccnc1
- H(+) [hydron]: CHEBI:15378; formula H, charge 1; SMILES [H+]
Reaction SMILES (left to right): O=C([O-])C1=CC=C[N+]([C@@H]2O[C@H](COP(=O)([O-])[O-])[C@@H](O)[C@H]2O)=C1.OC1=CC=CC=C1>>O=P([O-])([O-])OC[C@H]1O[C@H](OC2=CC=CC=C2)[C@H](O)[C@@H]1O.O=C([O-])C1=CC=CN=C1.[H+]
Status: approved, chemically balanced.
Cross-references: MetaCyc RXN-14701; KEGG R10608

Literature: PMID:21696461
